MNXR118805: ginsenosidase type III

Reaction: 2 D-glucose + gypenoside LXXV = (20S)-ginsenoside Rb1 + 2 H2O
Mass and charge balanced.
Compounds:
- D-glucose (MNXM1364061; chebi:4167), C6H12O6, charge 0, SMILES OC[C@H]1OC(O)[C@H](O)[C@@H](O)[C@@H]1O
- gypenoside LXXV (MNXM146399; chebi:77156), C42H72O13, charge 0, SMILES CC(C)=CCC[C@](C)(O[C@@H]1O[C@H](CO[C@@H]2O[C@H](CO)[C@@H](O)[C@H](O)[C@H]2O)[C@@H](O)[C@H](O)[C@H]1O)[C@H]1CC[C@]2(C)[C@@H]1[C@H](O)C[C@@H]1[C@@]3(C)CC[C@H](O)C(C)(C)[C@@H]3CC[C@]12C
- (20S)-ginsenoside Rb1 (MNXM726318; chebi:67989), C54H92O23, charge 0, SMILES CC(C)=CCC[C@](C)(O[C@@H]1O[C@H](CO[C@@H]2O[C@H](CO)[C@@H](O)[C@H](O)[C@H]2O)[C@@H](O)[C@H](O)[C@H]1O)[C@H]1CC[C@]2(C)[C@@H]1[C@H](O)C[C@@H]1[C@@]3(C)CC[C@H](O[C@@H]4O[C@H](CO)[C@@H](O)[C@H](O)[C@H]4O[C@@H]4O[C@H](CO)[C@@H](O)[C@H](O)[C@H]4O)C(C)(C)[C@@H]3CC[C@]12C
- H2O (WATER; mnx:WATER), H2O, charge 0, SMILES [H]O[H]
EC numbers: 3.2.1.191 (ginsenosidase type III)

The same reaction in each source database:
- MetaCyc RXN-14618: ginsenoside Rb1 + 2 H2O => gypenoside LXXV + 2 D-glucopyranose
- Rhea 40735: (20S)-ginsenoside Rb1 + 2 H2O = gypenoside LXXV + 2 D-glucose
- ModelSEED rxn44046: 2 H2O + ginsenoside Rb1 = 2 D-Glucose + gypenoside LXXV
